MNXR102957: Phospholipid: diacylglycerol acyltransferase (18:1(11Z))

Reaction: 1,2-Diacyl-sn-glycerol (1,2-di-(9Z)-octadecenoyl, 18:1(9Z)/18:1(9Z)) + 1-hexadecanoyl,2-(11Z)-octadecenoyl-sn-glycerol 3-phosphate = Triacylglycerol (18:1(9Z)/18:1(9Z)/18:1(11Z)) + 1-hexadecanoyl-sn-glycero-3-phosphate
Not balanced or not checked.
Compounds:
- 1,2-Diacyl-sn-glycerol (1,2-di-(9Z)-octadecenoyl, 18:1(9Z)/18:1(9Z)) (MNXM145565; biggM:12dgr1819Z1819Z)
- 1-hexadecanoyl,2-(11Z)-octadecenoyl-sn-glycerol 3-phosphate (MNXM145834; biggM:pa16018111Z)
- Triacylglycerol (18:1(9Z)/18:1(9Z)/18:1(11Z)) (MNXM728170; biggM:tag1819Z1819Z18111Z)
- 1-hexadecanoyl-sn-glycero-3-phosphate (MNXM732965; chebi:57518), C19H37O7P, charge -2, SMILES CCCCCCCCCCCCCCCC(=O)OC[C@@H](O)COP(=O)([O-])[O-]

The same reaction in each source database:
- BiGG PLDAGAT1819Z1819Z18111Z1 (Phospholipid: diacylglycerol acyltransferase (18:1(11Z))): 1-hexadecanoyl-sn-glycerol 3-phosphate + Triacylglycerol (18:1(9Z)/18:1(9Z)/18:1(11Z)) = 1,2-Diacyl-sn-glycerol (1,2-di-(9Z)-octadecenoyl, 18:1(9Z)/18:1(9Z)) + 1-hexadecanoyl,2-(11Z)-octadecenoyl-sn-glycerol 3-phosphate
